Automatic matches of the figure's words to Homo sapiens gene names (unchecked): BDNF, GRB2, CTNNB1, MAP1B, BAD

Caption: Neurotrophins, the ERK MAP kinase signaling cascade, and GSK-3. Cell survival is dependent on neurotrophic factors, such as brain-derived neurotrophic factor (BDNF) and nerve growth factor, and the expression of these factors can be induced by synaptic activity. The influence of neurotrophic factors on cell survival is mediated by activation of the MAP kinase cascade. Activation of neurotrophic factor receptors also referred to as Trks, results in activation of the MAP kinase cascade via several intermediate steps, including phosphorylation of the adaptor protein SHC and recruitment of the guanine nucleotide exchange factor Sos. This results in activation of the small guanosine triphosphate-binding protein Ras, which leads to activation of a cascade of serine/threonine kinases. This includes Raf, MAP kinase kinase (MEK), and MAP kinase (also referred to as extracellular response kinase, or ERK). One target of the MAP kinase cascade is RSK, which influences cell survival in at least two ways. RSK phosphorylates and inactivates the pro-apoptotic factor BAD. RSK also phosphorylates CREB and thereby increases the expression of the anti-apoptotic factor bcl-2 and BDNF. These mechanisms underlie many of the long-term effects of neurotrophins, including neurite outgrowth, cytoskeletal remodeling, and cell survival. Recent evidence suggests that lithium and VPA activate the ERK MAP kinase pathway. Lithium and VPA also appear to target GSK-3 and the Wnt signaling pathway. The function of GSK-3 in the Wnt signaling pathway – whereby Wnt glycoproteins interact with the frizzled family of receptors to stimulate the disheveled-mediated inactivation of GSK-3 and activation of the transcription factor β-catenin – is separate from the PI3 kinase/AKT mediated inactivation of GSK-3. Lithium is a direct inhibitor of GSK-3; both lithium and VPA increase β-catenin levels.
Paper: Mood stabilizer psychopharmacology. Todd D. Gould, et al. Clin Neurosci Res. 2002 Dec;2(3-4):193-212. PMC3375057, F2
Pathway figure: Neurotrophins, the ERK MAP kinase signaling cascade, and GSK-3
